EC 4.2.3.72: alpha-gurjunene synthase

Reaction catalysed:
- (2E,6E)-farnesyl diphosphate = (-)-alpha-gurjunene + diphosphate
Comments:
- Initial cyclization probably gives biyclogermacrene in an enzyme bound form which is not released to the medium.
- The enzyme from Solidago canadensis also forms a small amount of (+)-gamma-gurjunene.
Class: Lyases (EC 4.-.-.-) > Carbon-oxygen lyases (EC 4.2.-.-) > Acting on phosphates (EC 4.2.3.-)
Rhea reactions: (2E,6E)-farnesyl diphosphate = (-)-alpha-gurjunene + diphosphate (RHEA:29507)
Cofactors recorded on its proteins: Mg(2+) (1)
Pathways recorded on its proteins:
- Secondary metabolite biosynthesis; terpenoid biosynthesis (1)

Swiss-Prot proteins (1 in 1 organisms):
- Marchantia polymorpha (Common liverwort) (Marchantia aquatica): MTPSL4 (A0A1L5YKS7)
